Pathway figure: Black Cumin (Nigella sativa L.): A Comprehensive Review on Phytochemistry, Health Benefits, Molecular Pharmacology, and Safety
Paper: Black Cumin (Nigella sativa L.): A Comprehensive Review on Phytochemistry, Health Benefits, Molecular Pharmacology, and Safety. Md. Abdul Hannan, et al. Nutrients. 2021 Jun;13(6):1784. PMC8225153, F4
Automatic matches of the figure's words to Homo sapiens gene names (unchecked): MTOR, CTNNB1, BAX, CCNB1, STAT3, CDK1, CDK2

Caption: Plausible anticancer mechanism of black cumin, TQ, and essential oil: triggering cellular apoptosis and cell cycle arrest by targeting multiple signaling pathways. Black cumin and its components provoked cancer-cell specific apoptosis via altering several signaling cascades, including PI3K/Akt/mTOR, Wnt/β-catenin, and NF-κB signaling. Black cumin and its components also caused DNA damage that involves several mechanisms such as ROS induction and subsequent increase in oxidative stress and mitochondrial dysfunction which eventually increase Bax/Bcl-2 ratio through c-Jun N-terminal kinase (p-JNK) pathway. Black cumin also suppressed Cyclin B1 and CDK1/2 expression through regulating STAT3 and MAPK pathways and caused cell cycle arrest. ROS, reactive oxygen species; MAPK, mitogen-activated protein kinase; STAT3, signal transducer and activator of transcription-3; JNK, c-Jun N-terminal kinase; ERK, extracellular signal-regulated kinase; NF-κB, nuclear factor kappa-light-chain-enhancer of activated B cells; CDK1/2, cyclin-dependent kinase 1/2; Cyclin B1, regulatory protein of maturation-promoting factor.
